Relations of Homo sapiens TSR1 in PhosphoSitePlus, through Pathway Commons

TSR1 has its phosphorylation controlled by CDK2 [PMID 18847512, 27251275].